mRNAs-with-5-monophosphate (cpd28517) in ModelSEED biochemistry

formula HO4PR, charge -1; SMILES *OP(=O)([O-])O

Synonyms: a 5'-phospho-[mRNA]; an mRNA with a 5'-monophosphate

MetaCyc mRNAs-with-5-monophosphate

Formed in:
- H2O + m7G5-pppR-mRNAs <=> 2 H+ + 7-Methylguanosine 5'-diphosphate + mRNAs-with-5-monophosphate (rxn23193, EC 3.6.1.62)
- H2O + mRNAs <=> PPi + mRNAs-with-5-monophosphate (rxn26354, EC 3.6.1.-)
- H2O + mRNAs-with-5-triphosphate <=> PPi + H+ + mRNAs-with-5-monophosphate (rxn45064)
- H2O + mRNAs-with-5-diphosphate <=> Phosphate + H+ + mRNAs-with-5-monophosphate (rxn47232)